Organism: Arabidopsis thaliana
Assembly: Heterotetramer

Components:
1. jasmonates (CHEBI:24937), 1 copy
2. zinc(2+) (CHEBI:29105), 3 copies
3. COI1 (Coronatine-insensitive protein 1, UniProt O04197), 1 copy
4. ASK16 (SKP1-like protein 16, UniProt O81055), 1 copy
5. RBX1B (RING-box protein 1b, UniProt Q9M2B0), 1 copy
6. CUL2 (Cullin-2, UniProt Q9SRZ0), 1 copy

EC: 2.3.2.27
Evidence: biological system reconstruction evidence based on inference from background scientific knowledge used in manual assertion (ECO:0005547)
References: PMID 21554755, PMID 20927106

Complex: SCF(COI1) ubiquitin ligase complex, variant CUL2-RBX1B-ASK16
Complex Portal accession: CPX-1509
Also called: CRL1 complex; Cullin-RING Ligase 1 complex; Cullin-RING ubiquitin Ligase 1 complex; Cullin-Really Interesting New Gene E3 Ligase 1; Cullin-RING E3 ubiquitin ligase 1; SCF-COI1 ubiquitin-ligase complex

SCF(COI1) is a member of the SCF (Skp1-Cullin-F-box) E3 ubiquitin ligase family, which catalyse the last step of ubiquitination cascade, promoting transfer of ubiquitin from an E2 enzyme to form a covalent bond with a substrate lysine. It perceives jasmonate signal and degrades Jasmonate ZIM Domain (JAZ) proteins, which repress the transcription factor MYC2 (Q39204) that binds to cis-acting elements of jasmonate response genes.

Properties: CUL2 is rigid and elongated and functions as a scaffold in the complex. ASK16 binds to the N-terminal Cullin repeat region 1 of CUL2 (CR1) and acts as an adapter recruiting the F-box protein COI1 which binds jasmonate and the substrate JAZ proteins. RBX1B binds to the C-terminal cullin-homology domain of CUL2 (CH) and recruits the E2 enzyme. N-terminal tri-helical F-box motif of COI1 binds to ASK16 via its C-terminal horseshoe-shaped solenoid domain formed by 18 tandem leucine-rich repeats (LRR). The top surface of the COI1 LRR domain has three long intra-repeat loops (loop-2, loop-12 and loop-14) that are involved in hormone and polypeptide substrate binding. The short Glu200-Val220 sequence of JAZ family protein TIFY10A (Q9LMA8) functions as the JAZ1 degron. Inositol pentakisphosphate functions as a cofactor of COI1 and potentiates jasmonate perception by the complex.

Gene Ontology: SCF ubiquitin ligase complex (GO:0019005); jasmonic acid mediated signaling pathway (GO:0009867); response to jasmonic acid (GO:0009753)